Compound: Granuliberin R
KEGG compound C15912

Properties:
- Sequence: Phe Gly Phe Leu Pro Ile Tyr Arg Arg Pro Ala Ser-NH2
- Type: Peptide
- Organism: Rugosa rugosa [UP:GRAR_RUGRU]

Cross-references:
- CAS: 64704-41-2
- PubChem: 47205230
- ChEBI: 80170
- NIKKAJI: J2.796.869D
